Reaction: formate (MNXM39) + Alkanes (MNXM491185) = a long-chain fatty aldehyde (MNXM726973) + H2O (WATER)
Not balanced or not checked.

The same reaction in each source database:
- ModelSEED: H2O + Long-Chain-Aldehydes = Formate + H+ + Alkanes

Names: aldehyde decarbonylase; RXN-13278.c
EC numbers: 4.1.99.-
Source identifiers: ModelSEED rxn23528
MetaNetX MNXR176653
